Relations of Homo sapiens UBTFL1 in Comparative Toxicogenomics Database, through Pathway Commons

UBTFL1 is affected by benzo[a]pyrene [PMID 27901495].